Coenzyme A biosynthesis in Anaplasma marginale (strain St. Maries)

Class: Cofactor biosynthesis

Sub-pathway: CoA from (R)-pantothenate
Step 1 of 5: Type III pantothenate kinase, gene coaX (AM271), UniProt Q5PBF7, EC 2.7.1.33
  (R)-pantothenate + ATP = (R)-4'-phosphopantothenate + ADP + H(+) [RHEA:16373]
  Cofactors: NH4(+), K(+)
  Location: Cytoplasm
  Function: Catalyzes the phosphorylation of pantothenate (Pan), the first step in CoA biosynthesis.
  Evidence for the pathway: by sequence model
Step 5 of 5: Dephospho-CoA kinase, gene coaE (AM438), UniProt Q5PB43, EC 2.7.1.24
  3'-dephospho-CoA + ATP = ADP + CoA + H(+) [RHEA:18245]
  Location: Cytoplasm
  Function: Catalyzes the phosphorylation of the 3'-hydroxyl group of dephosphocoenzyme A to form coenzyme A.
  Evidence for the pathway: by sequence model
